Complementary renoprotective actions of ACEi/ARB and vitamin D in chronic kidney disease
Vitamin D analogues to target residual proteinuria: potential impact on cardiorenal outcomes. Jelmer K. Humalda, et al. Nephrol Dial Transplant. 2015 Dec;30(12):1988-1994. PMC4832986, F1

Schematic representation of complementary renoprotective actions of ACEi/ARB and vitamin D in chronic kidney disease. Vitamin D may provide renoprotection through RAAS-mediated effects, i.e. by suppression of renin gene expression. This effect is through VDR signaling. The second renoprotective pathway of vitamin D is through reduction of TGF-beta/SMAD signaling. Negative regulation indicated by blue arrows, positive regulation by red arrows. ACEi, angiotensin-converting enzyme inhibitor; ARB, angiotensin II receptor blocker; AT1R, angiotensin II type 1 receptor; TGF-beta, transforming growth factor-beta. See text for references.

Text mining of the figure suggests these Homo sapiens genes: SMAD2, ACE, SMAD4, TGFB2, SMAD9, SMAD1, SMAD3, SMAD6, SMAD7, SMAD5, TGFB3, TGFB1
